superpathway of dTDP-glucose-derived antibiotic building blocks biosynthesis

Source: MetaCyc pathway diagram

Processes:
1. α-D-glucopyranose 1-phosphate + H+ + dTTP <=> diphosphate + dTDP-α-D-glucose
   catalysed by: DnmL; RfbA; JadQ; RfbA (needs or is activated by Mg2+) (inhibited by UDP-D-glucose, dTDP-β-L-rhamnose, diphosphate, dTDP-α-D-glucose); NovV; GerD; MtmD; glucose-1-phosphate thymidylyltransferase; MegL; RmlA; Gtt; OleS; RffH
2. dTDP-α-D-glucose => H2O + dTDP-4-dehydro-6-deoxy-α-D-glucopyranose
   catalysed by: dTDP-glucose 4,6-dehydratase; RmlB; JadT; Gdh (needs or is activated by NAD+) (inhibited by dTTP, dTDP); DnmM; Gdh (needs or is activated by NAD+); OleE; RffG; GerE; RavE; dTDP-glucose-4,6-dehydratase; MtmE; DesIV; MegM; RfbB (needs or is activated by NAD+) (inhibited by TDP-6-deoxy-D-glucose, R'C(R)SH); NovT
3. dTDP-4-dehydro-6-deoxy-α-D-glucopyranose => H2O + dTDP-2,6-dideoxy-D-glycero-hex-2-enos-4-ulose + H+
   catalysed by: SACE_0717; EvaA; MegT; OleV; SpnO; MtmV; JadO
4. H+ + dTDP-2,6-dideoxy-D-glycero-hex-2-enos-4-ulose => dTDP-3,4-didehydro-2,6-dideoxy-α-D-glucose
5. glu + dTDP-3,4-didehydro-2,6-dideoxy-α-D-glucose => dTDP-3-amino-4-dehydro-2,3,6-trideoxy-α-D-glucose + 2-oxoglutarate
   catalysed by: EvaB; dTDP-2,6-dideoxy-D-glycero-hex-2-enos-4-ulose transaminase
6. 2 SAM + dTDP-3-amino-4-dehydro-2,3,6-trideoxy-α-D-glucose => dTDP-3-N,N-dimethylamino-4-oxo-2,3,6-trideoxy-α-D-glucose + 2 SAH + 2 H+
   catalysed by: dTDP-3-amino-4-oxo-2,3,6-trideoxy-α-D-glucose N,N-dimethyltransferase
7. dTDP-3,4-didehydro-2,6-dideoxy-α-D-glucose + H+ + NADPH => NADP+ + dTDP-4-dehydro-2,6-dideoxy-α-D-threo-hexopyranose
   catalysed by: JadP; SpnN; OleW
8. dTDP-4-dehydro-2,6-dideoxy-α-D-threo-hexopyranose + 2 H+ + 2 a reduced ferredoxin [iron-sulfur] cluster => H2O + 2 an oxidized ferredoxin [iron-sulfur] cluster + dTDP-4-dehydro-2,3,6-trideoxy-α-D-hexopyranose
   catalysed by: SpnQ
9. glu + dTDP-4-dehydro-2,3,6-trideoxy-α-D-hexopyranose <=> 2-oxoglutarate + dTDP-4-amino-2,3,4,6-tetradeoxy-α-D-erythro-hexopyranose
   catalysed by: SpnR
10. dTDP-4-amino-2,3,4,6-tetradeoxy-α-D-erythro-hexopyranose + SAM => SAH + dTDP-N-monodesmethyl-α-D-forosamine + H+
11. dTDP-N-monodesmethyl-α-D-forosamine + SAM => dTDP-α-D-forosamine + H+ + SAH
12. NAD(P)H + dTDP-2,6-dideoxy-D-glycero-hex-2-enos-4-ulose + 2 H+ => dTDP-4-dehydro-2,6-dideoxy-α-D-allose + NAD(P)+
   catalysed by: SACE_0727; MegBII aldo-keo reductase (MegBII, MegBIIb)
13. SAM + dTDP-4-dehydro-2,6-dideoxy-α-D-allose => SAH + dTDP-4-dehydro-3-C-methyl-2,6-dideoxy-α-L-allose + H+
   catalysed by: SACE_0731
14. dTDP-4-dehydro-3-C-methyl-2,6-dideoxy-α-L-allose => dTDP-4-dehydro-3-C-methyl-2,6-dideoxy-β-L-galactose
   catalysed by: SACE_0714
15. H+ + NADPH + dTDP-4-dehydro-3-C-methyl-2,6-dideoxy-β-L-galactose => dTDP-β-L-mycarose + NADP+
   catalysed by: dTDP-4-dehydro-3-methyl-2,6-dideoxy-α-L-galactose 4-ketoreductase
16. dTDP-3-N,N-dimethylamino-4-oxo-2,3,6-trideoxy-α-D-glucose => dTDP-3-N,N-dimethylamino-4-oxo-2,3,6-trideoxy-α-L-glucose
   catalysed by: dTDP-3-N,N-dimethylamino-4-oxo-2,3,6-trideoxy-α-D-glucose 5-epimerase
17. H+ + NADPH + dTDP-3-N,N-dimethylamino-4-oxo-2,3,6-trideoxy-α-L-glucose => dTDP-L-megosamine + NADP+
   catalysed by: dTDP-3-N,N-dimethylamino-4-oxo-2,3,6-trideoxy-α-L-glucose 4-ketoreductase
18. dTDP-4-dehydro-2,6-dideoxy-α-D-threo-hexopyranose => dTDP-4-dehydro-2,6-dideoxy-β-L-galactose
   catalysed by: OleL
19. NADPH + dTDP-4-dehydro-2,6-dideoxy-β-L-galactose + H+ => dTDP-L-olivose + NADP+
   catalysed by: OleU
20. dTDP-4-dehydro-2,6-dideoxy-α-D-threo-hexopyranose + SAM => dTDP-4-dehydro-3-C-methyl-2,6-dideoxy-α-D-glucose + H+ + SAH
   catalysed by: MtmC
21. dTDP-4-dehydro-3-C-methyl-2,6-dideoxy-α-D-glucose + H+ + NADPH => dTDP-D-mycarose + NADP+
   catalysed by: dTDP-D-mycarose 4-ketoreductase
22. NADPH + H+ + dTDP-4-dehydro-2,6-dideoxy-α-D-threo-hexopyranose => dTDP-α-D-olivose + NADP+
   catalysed by: MtmC
23. dTDP-4-dehydro-2,6-dideoxy-α-D-threo-hexopyranose + H+ + NADPH => dTDP-β-D-oliose + NADP+
   catalysed by: MtmU

Identifier: PWY-7438
